Reaction: H2O + 5'-Benzoylphosphoadenosine <-> AMP + Benzoate (SABIO-RK)
Pathways: Purine metabolism
KEGG Reaction: R01423